Organism: Gibberella zeae (strain ATCC MYA-4620 / CBS 123657 / FGSC 9075 / NRRL 31084 / PH-1) (Wheat head blight fungus) (Fusarium graminearum)

Member: Amidase FG08078, gene FG08078, UniProt I1RV18, EC 3.5.1.-
  Function: Amidase; part of the gene cluster that mediates the biosynthesis of butenolide, a mycotoxin that shows antibiotic activity but does not seem to play a major role in the spread of head blight in wheat (PubMed:17175185). Butenolide is derived from glutamic acid via a 4-acetamido-2-butenoic acid intermediate (Probable). The predicted function of the NADH:flavin oxidoreductase FG08077, the cytochrome P450 monooxygenase FG08079, the decarboxylase FG08083, and the putative acetyltransferase FG08082 are consistent with this pathway, however, the respective activities of the butelonide biosynthesis cluster enzymes have still to be experimentally determined (Probable).
  Evidence for the pathway: curator inference (PMID:17175185)
Member: Cytochrome P450 monooxygenase FG08079, gene FG08079, UniProt I1RV19, EC 1.-.-.-
  Cofactors: heme
  Location: Membrane; Single-pass membrane protein
  Function: Cytochrome P450 monooxygenase FG08079; part of the gene cluster that mediates the biosynthesis of butenolide, a mycotoxin that shows antibiotic activity but does not seem to play a major role in the spread of head blight in wheat (PubMed:17175185). Butenolide is derived from glutamic acid via a 4-acetamido-2-butenoic acid intermediate (Probable). The predicted function of the NADH:flavin oxidoreductase FG08077, the cytochrome P450 monooxygenase FG08079, the decarboxylase FG08083, and the putative acetyltransferase FG08082 are consistent with this pathway, however, the respective activities of the butelonide biosynthesis cluster enzymes have still to be experimentally determined (Probable).
  Evidence for the pathway: experimental (PMID:17175185)
Member: 2-oxoglutarate-dependent dioxygenase FG08081, gene FG08081, UniProt I1RV21, EC 1.14.-.-
  Cofactors: Fe(2+)
  Function: 2-oxoglutarate-dependent dioxygenase; part of the gene cluster that mediates the biosynthesis of butenolide, a mycotoxin that shows antibiotic activity but does not seem to play a major role in the spread of head blight in wheat (PubMed:17175185). Butenolide is derived from glutamic acid via a 4-acetamido-2-butenoic acid intermediate (Probable). The predicted function of the NADH:flavin oxidoreductase FG08077, the cytochrome P450 monooxygenase FG08079, the decarboxylase FG08083, and the putative acetyltransferase FG08082 are consistent with this pathway, however, the respective activities of the butelonide biosynthesis cluster enzymes have still to be experimentally determined (Probable).
  Evidence for the pathway: curator inference (PMID:17175185)
Member: Putative acetyltransferase FG08082, gene FG08082, UniProt I1RV22, EC 2.3.1.-
  Function: Putative acetyltransferase; part of the gene cluster that mediates the biosynthesis of butenolide, a mycotoxin that shows antibiotic activity but does not seem to play a major role in the spread of head blight in wheat (PubMed:17175185). Butenolide is derived from glutamic acid via a 4-acetamido-2-butenoic acid intermediate (Probable). The predicted function of the NADH:flavin oxidoreductase FG08077, the cytochrome P450 monooxygenase FG08079, the decarboxylase FG08083, and the putative acetyltransferase FG08082 are consistent with this pathway, however, the respective activities of the butelonide biosynthesis cluster enzymes have still to be experimentally determined (Probable).
  Evidence for the pathway: curator inference (PMID:17175185)
Member: Glutamate decarboxylase-like protein FG08083, gene FG08083, UniProt I1RV23, EC 4.1.1.-
  Cofactors: pyridoxal 5'-phosphate
  Function: Glutamate decarboxylase-like protein; part of the gene cluster that mediates the biosynthesis of butenolide, a mycotoxin that shows antibiotic activity but does not seem to play a major role in the spread of head blight in wheat (PubMed:17175185). Butenolide is derived from glutamic acid via a 4-acetamido-2-butenoic acid intermediate (Probable). The predicted function of the NADH:flavin oxidoreductase FG08077, the cytochrome P450 monooxygenase FG08079, the decarboxylase FG08083, and the putative acetyltransferase FG08082 are consistent with this pathway, however, the respective activities of the butelonide biosynthesis cluster enzymes have still to be experimentally determined (Probable).
  Evidence for the pathway: curator inference (PMID:17175185)
Member: Cytochrome P450 monooxygenase FGSG_15680, gene FGRAMPH1_01T00129, UniProt A0A098CZ12, EC 1.-.-.-
  Cofactors: heme
  Function: Cytochrome P450 monooxygenase; part of the gene cluster that mediates the biosynthesis of gramillins A and B, bicyclic lipopeptides that induce cell death in maize leaves but not in wheat leaves (PubMed:30395461). The nonribosomal peptide synthetase GRA1 incorporates respectively a glutamic adic (Glu), a leucine (Leu), a serine (Ser), a hydroxyglutamine (HOGln), a 2-amino decanoic acid, and 2 cysteins (CysB and CysA) (Probable). The biosynthesis of 2-amino decanoic acid incorporated in gramillins could be initiated by a fatty acid synthase composed of the alpha and beta subunits FGSG_00036 and FGSG_11656 (Probable). The cytochrome P450 monooxygenase FGSG_15680 could hydroxylate the fatty acid chain (Probable). Subsequent oxidation to the ketone by the oxidoreductase FGSG_00048 and transamination by aminotransferase FGSG_00049 could form 2-amino-decanoic acid (Probable). On the other hand, FGSG_15680 could also be responsible for the HO-modified glutamine at the gamma-position (Probable). Whether hydroxylation occurs on the fully assembled product or on the Gln residue prior to assembly into the gramillins requires further proof (Probable). The thioredoxin FGSG_00043 could also be required for the disulfide-bond formation between CysA and CysB (Probable). The specific involvement of the remaining proteins from the cluster is more difficult to discern, but could have broader regulatory (FGSG_00040 and FGSG_11657) or enzymatic functions (FGSG_00044 and FGSG_00045) (Probable). The final C-domain of GRA1 does not possess the expected sequence of a termination CT domain, often implicated in macrocyclization and release of a cyclopeptidein fungal NRPs; and the thioesterase FGSG_00047 may act in concert with the terminal C-domain of GRA1 to catalyze the formation of the macrocyclic anhydride and release of the products (Probable).
  Evidence for the pathway: curator inference (PMID:30395461)
Member: Gramillins biosynthetic cluster protein FGSG_11657, gene FGRAMPH1_01T00139, UniProt I1S490
  Function: Part of the gene cluster that mediates the biosynthesis of gramillins A and B, bicyclic lipopeptides that induce cell death in maize leaves but not in wheat leaves (PubMed:30395461). The nonribosomal peptide synthetase GRA1 incorporates respectively a glutamic adic (Glu), a leucine (Leu), a serine (Ser), a hydroxyglutamine (HOGln), a 2-amino decanoic acid, and 2 cysteins (CysB and CysA) (Probable). The biosynthesis of 2-amino decanoic acid incorporated in gramillins could be initiated by a fatty acid synthase composed of the alpha and beta subunits FGSG_00036 and FGSG_11656 (Probable). The cytochrome P450 monooxygenase FGSG_15680 could hydroxylate the fatty acid chain (Probable). Subsequent oxidation to the ketone by the oxidoreductase FGSG_00048 and transamination by aminotransferase FGSG_00049 could form 2-amino-decanoic acid (Probable). On the other hand, FGSG_15680 could also be responsible for the HO-modified glutamine at the gamma-position (Probable). Whether hydroxylation occurs on the fully assembled product or on the Gln residue prior to assembly into the gramillins requires further proof (Probable). The thioredoxin FGSG_00043 could also be required for the disulfide-bond formation between CysA and CysB (Probable). The specific involvement of the remaining proteins from the cluster is more difficult to discern, but could have broader regulatory (FGSG_00040 and FGSG_11657) or enzymatic functions (FGSG_00044 and FGSG_00045) (Probable). The final C-domain of GRA1 does not possess the expected sequence of a termination CT domain, often implicated in macrocyclization and release of a cyclopeptidein fungal NRPs; and the thioesterase FGSG_00047 may act in concert with the terminal C-domain of GRA1 to catalyze the formation of the macrocyclic anhydride and release of the products (Probable).
  Evidence for the pathway: curator inference (PMID:30395461)
Member: AB hydrolase superfamily protein FGSG_00045, gene FGRAMPH1_01T00149, UniProt I1R9B2, EC 3.-.-.-
  Function: AB hydrolase superfamily protein; part of the gene cluster that mediates the biosynthesis of gramillins A and B, bicyclic lipopeptides that induce cell death in maize leaves but not in wheat leaves (PubMed:30395461). The nonribosomal peptide synthetase GRA1 incorporates respectively a glutamic adic (Glu), a leucine (Leu), a serine (Ser), a hydroxyglutamine (HOGln), a 2-amino decanoic acid, and 2 cysteins (CysB and CysA) (Probable). The biosynthesis of 2-amino decanoic acid incorporated in gramillins could be initiated by a fatty acid synthase composed of the alpha and beta subunits FGSG_00036 and FGSG_11656 (Probable). The cytochrome P450 monooxygenase FGSG_15680 could hydroxylate the fatty acid chain (Probable). Subsequent oxidation to the ketone by the oxidoreductase FGSG_00048 and transamination by aminotransferase FGSG_00049 could form 2-amino-decanoic acid (Probable). On the other hand, FGSG_15680 could also be responsible for the HO-modified glutamine at the gamma-position (Probable). Whether hydroxylation occurs on the fully assembled product or on the Gln residue prior to assembly into the gramillins requires further proof (Probable). The thioredoxin FGSG_00043 could also be required for the disulfide-bond formation between CysA and CysB (Probable). The specific involvement of the remaining proteins from the cluster is more difficult to discern, but could have broader regulatory (FGSG_00040 and FGSG_11657) or enzymatic functions (FGSG_00044 and FGSG_00045) (Probable). The final C-domain of GRA1 does not possess the expected sequence of a termination CT domain, often implicated in macrocyclization and release of a cyclopeptidein fungal NRPs; and the thioesterase FGSG_00047 may act in concert with the terminal C-domain of GRA1 to catalyze the formation of the macrocyclic anhydride and release of the products (Probable).
  Evidence for the pathway: curator inference (PMID:30395461)
Member: Aminotransferase FGSG_00049, gene FGRAMPH1_01T00157, UniProt I1R9B6, EC 2.6.1.-
  Cofactors: pyridoxal 5'-phosphate
  Function: Aminotransferase; part of the gene cluster that mediates the biosynthesis of gramillins A and B, bicyclic lipopeptides that induce cell death in maize leaves but not in wheat leaves (PubMed:30395461). The nonribosomal peptide synthetase GRA1 incorporates respectively a glutamic adic (Glu), a leucine (Leu), a serine (Ser), a hydroxyglutamine (HOGln), a 2-amino decanoic acid, and 2 cysteins (CysB and CysA) (Probable). The biosynthesis of 2-amino decanoic acid incorporated in gramillins could be initiated by a fatty acid synthase composed of the alpha and beta subunits FGSG_00036 and FGSG_11656 (Probable). The cytochrome P450 monooxygenase FGSG_15680 could hydroxylate the fatty acid chain (Probable). Subsequent oxidation to the ketone by the oxidoreductase FGSG_00048 and transamination by aminotransferase FGSG_00049 could form 2-amino-decanoic acid (Probable). On the other hand, FGSG_15680 could also be responsible for the HO-modified glutamine at the gamma-position (Probable). Whether hydroxylation occurs on the fully assembled product or on the Gln residue prior to assembly into the gramillins requires further proof (Probable). The thioredoxin FGSG_00043 could also be required for the disulfide-bond formation between CysA and CysB (Probable). The specific involvement of the remaining proteins from the cluster is more difficult to discern, but could have broader regulatory (FGSG_00040 and FGSG_11657) or enzymatic functions (FGSG_00044 and FGSG_00045) (Probable). The final C-domain of GRA1 does not possess the expected sequence of a termination CT domain, often implicated in macrocyclization and release of a cyclopeptidein fungal NRPs; and the thioesterase FGSG_00047 may act in concert with the terminal C-domain of GRA1 to catalyze the formation of the macrocyclic anhydride and release of the products (Probable).
  Evidence for the pathway: curator inference (PMID:30395461)
Member: Nonribosomal peptide synthetase GRA1, gene GRA1, UniProt A0A098D1P1, EC 6.3.2.-
  Function: Nonribosomal peptide synthetase; part of the gene cluster that mediates the biosynthesis of gramillins A and B, bicyclic lipopeptides that induce cell death in maize leaves but not in wheat leaves (PubMed:30395461). The nonribosomal peptide synthetase GRA1 incorporates respectively a glutamic adic (Glu), a leucine (Leu), a serine (Ser), a hydroxyglutamine (HOGln), a 2-amino decanoic acid, and 2 cysteins (CysB and CysA) (Probable). The biosynthesis of 2-amino decanoic acid incorporated in gramillins could be initiated by a fatty acid synthase composed of the alpha and beta subunits FGSG_00036 and FGSG_11656 (Probable). The cytochrome P450 monooxygenase FGSG_15680 could hydroxylate the fatty acid chain (Probable). Subsequent oxidation to the ketone by the oxidoreductase FGSG_00048 and transamination by aminotransferase FGSG_00049 could form 2-amino-decanoic acid (Probable). On the other hand, FGSG_15680 could also be responsible for the HO-modified glutamine at the gamma-position (Probable). Whether hydroxylation occurs on the fully assembled product or on the Gln residue prior to assembly into the gramillins requires further proof (Probable). The thioredoxin FGSG_00043 could also be required for the disulfide-bond formation between CysA and CysB (Probable). The specific involvement of the remaining proteins from the cluster is more difficult to discern, but could have broader regulatory (FGSG_00040 and FGSG_11657) or enzymatic functions (FGSG_00044 and FGSG_00045) (Probable). The final C-domain of GRA1 does not possess the expected sequence of a termination CT domain, often implicated in macrocyclization and release of a cyclopeptidein fungal NRPs; and the thioesterase FGSG_00047 may act in concert with the terminal C-domain of GRA1 to catalyze the formation of the macrocyclic anhydride and release of the products (Probable).
  Evidence for the pathway: experimental (PMID:26693688)
Member: Non-reducing polyketide synthase ZEA1, gene ZEA1, UniProt A0A098D6U0, EC 2.3.1.-
  Function: Non-reducing polyketide synthase; part of the gene cluster that mediates the biosynthesis of zearalenone (ZEA), a nonsteroid estrogen that is a contaminant of cereal grains and causes estrogenic disorders in humans and animals (PubMed:16262793, PubMed:16517624, PubMed:18427109). The ZEA backbone is synthesized from a single acetyl-CoA molecule and eight malonyl-CoA molecules (PubMed:16262793, PubMed:16517624, PubMed:18427109). The reducing polyketide synthase ZEA2 is proposed to synthesize a reduced hexaketide intermediate by using different combinations of its reductive domains during each round of condensation (PubMed:16262793, PubMed:16517624, PubMed:16751498, PubMed:18427109). The hexaketide thioester is then transacylated to the non-reducing polyketide synthase ZEA1 and is further condensed with three malonyl-CoAs without reductive tailoring to yield a mixed reduced/unreduced nonaketide (PubMed:16262793, PubMed:16517624, PubMed:18427109). ZEA1 must be able to interact with ZEA2 to facilitate starter-unit acyltransfer and initiate polyketide biosynthesis (PubMed:18427109). ZEA1 also mediates the required C2-C7 cyclization to form the resorcylate core and catalyzes the formation of the macrolactone (PubMed:18427109). ZEA1 exhibits broad starter-unit specificities toward fatty acyl-CoAs ranging in sizes between C6 and C16 and displays the highest activity toward decanoyl-CoA (PubMed:18427109). ZEB1 is then responsible for the chemical conversion of beta-zearalenonol (beta-ZOL) to ZEA in the biosynthetic pathway (PubMed:16262793).
  Evidence for the pathway: experimental (PMID:16262793)
Member: Highly reducing polyketide synthase ZEA2, gene ZEA2, UniProt A0A098D8A0, EC 2.3.1.-
  Function: Highly reducing polyketide synthase; part of the gene cluster that mediates the biosynthesis of zearalenone (ZEA), a nonsteroid estrogen that is a contaminant of cereal grains and causes estrogenic disorders in humans and animals (PubMed:16262793, PubMed:16517624, PubMed:18427109). The ZEA backbone is synthesized from a single acetyl-CoA molecule and eight malonyl-CoA molecules (PubMed:16262793, PubMed:16517624, PubMed:18427109). The reducing polyketide synthase ZEA2 is proposed to synthesize a reduced hexaketide intermediate by using different combinations of its reductive domains during each round of condensation (PubMed:16262793, PubMed:16517624, PubMed:16751498, PubMed:18427109). The hexaketide thioester is then transacylated to the non-reducing polyketide synthase ZEA1 and is further condensed with three malonyl-CoAs without reductive tailoring to yield a mixed reduced/unreduced nonaketide (PubMed:16262793, PubMed:16517624, PubMed:18427109). ZEA1 must be able to interact with ZEA2 to facilitate starter-unit acyltransfer and initiate polyketide biosynthesis (PubMed:18427109). ZEA1 also mediates the required C2-C7 cyclization to form the resorcylate core and catalyzes the formation of the macrolactone (PubMed:18427109). ZEB1 is then responsible for the chemical conversion of beta-zearalenonol (beta-ZOL) to ZEA in the biosynthetic pathway (PubMed:16262793).
  Evidence for the pathway: experimental (PMID:16262793)
Member: FAD-linked oxidoreductase ZEB1, gene ZEB1, UniProt A0A0E0RTV6, EC 1.-.-.-
  Function: FAD-linked oxidoreductase; part of the gene cluster that mediates the biosynthesis of zearalenone (ZEA), a nonsteroid estrogen that is a contaminant of cereal grains and causes estrogenic disorders in humans and animals (PubMed:16262793, PubMed:16517624, PubMed:18427109). The ZEA backbone is synthesized from a single acetyl-CoA molecule and eight malonyl-CoA molecules (PubMed:16262793, PubMed:16517624, PubMed:18427109). The reducing polyketide synthase ZEA2 is proposed to synthesize a reduced hexaketide intermediate by using different combinations of its reductive domains during each round of condensation (PubMed:16262793, PubMed:16517624, PubMed:16751498, PubMed:18427109). The hexaketide thioester is then transacylated to the non-reducing polyketide synthase ZEA1 and is further condensed with three malonyl-CoAs without reductive tailoring to yield a mixed reduced/unreduced nonaketide (PubMed:16262793, PubMed:16517624, PubMed:18427109). ZEA1 must be able to interact with ZEA2 to facilitate starter-unit acyltransfer and initiate polyketide biosynthesis (PubMed:18427109). ZEA1 also mediates the required C2-C7 cyclization to form the resorcylate core and catalyzes the formation of the macrolactone (PubMed:18427109). ZEB1 is then responsible for the chemical conversion of beta-zearalenonol (beta-ZOL) to ZEA in the biosynthetic pathway (PubMed:16262793).
  Evidence for the pathway: experimental (PMID:16262793)

Pathway: Mycotoxin biosynthesis in Gibberella zeae (strain ATCC MYA-4620 / CBS 123657 / FGSC 9075 / NRRL 31084 / PH-1) (Wheat head blight fungus) (Fusarium graminearum). (part 2 of 2)
